Generation and metabolism of sulfur-containing biomolecules
Sulfide regulation and catabolism in health and disease. Yuanyuan Hou, et al. Signal Transduct Target Ther. 2025;10(NA). PMC12122839, F2

Generation and metabolism of sulfur-containing biomolecules. The metabolism of methionine begins with its breakdown by methionine adenosyltransferase (MAT), producing S-adenosylmethionine (SAM). Subsequently, SAM is converted to S-adenosylhomocysteine (SAH) through the action of methyltransferase (MT). SAH is then hydrolyzed by adenosylhomocysteinase (AHCY) to homocysteine (Hcy). Hcy can enter the transsulfuration pathway or be recycled back into methionine via the methionine synthase (MS) pathway or the betaine-homocysteine S-methyltransferase (BHMT), completing the methionine cycle. Within the MS pathway, Hcy also participates in the folate cycle. Additionally, SAM can contribute to methionine salvage pathways via MAT to replenish methionine levels. In the transsulfuration pathway, Hcy can be converted to cysteine (Cys) via cystathionine β-synthase (CBS) and cystathionine γ-lyase (CSE), leading to hydrogen sulfide (H2S) production. Hcy can also be directly converted to H2S by CSE. Furthermore, Cys and cystine can interchange with each other. D-amino acid oxidase (DAO), located in peroxisomes, can utilize D-cysteine (D-Cys) as a substrate to produce 3-mercaptopyruvate (3-MP), which can then be converted to H2S by 3-mercaptopyruvate sulfurtransferase (3-MST). The metabolism of H2S in the body can occur through simple gas exhalation, as well as via oxidation (which occurs in the mitochondria), methylation, and clearance by methemoglobin. Created with BioRender.com

Text mining of the figure suggests these Homo sapiens genes: DAO, HLA-DRB1, MTHFR, BHMT, CBS, AHCY, RHD, TST, MTOR
